Organism: Homo sapiens
Source: TRRUST v2
Content: regulatory links found by sentence-based text mining and checked by hand

Activated targets (1):
- CCND1 (cyclin D1): PMID 19814803

Repressed targets (4):
- FOXO4 (forkhead box O4): PMID 20018851
- CDKN1A (cyclin dependent kinase inhibitor 1A): PMID 19814803
- FOXO1 (forkhead box O1): PMID 20018851
- FOXO3 (forkhead box O3): PMID 20018851

Transcription factor: TSC22D3 (TSC22 domain family member 3)
